MNXR130339: reaction in the MetaNetX namespace

Reaction: Tobramycin phosphate (MNXM169253) + ADP (MNXM40333) = ATP (MNXM3) + tobramycin (MNXM95926)
Not balanced or not checked.
Compounds:
- Tobramycin phosphate (MNXM169253; sabiorkM:26303)
- ADP (MNXM40333; chebi:456216), C10H12N5O10P2, charge -3, SMILES NC1=NC=NC2=C1N=CN2[C@@H]1O[C@H](COP(=O)([O-])OP(=O)([O-])[O-])[C@@H](O)[C@H]1O
- ATP (MNXM3; chebi:30616), C10H12N5O13P3, charge -4, SMILES NC1=NC=NC2=C1N=CN2[C@@H]1O[C@H](COP(=O)([O-])OP(=O)([O-])OP(=O)([O-])[O-])[C@@H](O)[C@H]1O
- tobramycin (MNXM95926; chebi:73678), C18H42N5O9, charge 5, SMILES [NH3+]C[C@H]1O[C@H](O[C@H]2[C@H](O)[C@@H](O[C@H]3O[C@H](CO)[C@@H](O)[C@H]([NH3+])[C@H]3O)[C@H]([NH3+])C[C@@H]2[NH3+])[C@H]([NH3+])C[C@@H]1O
EC numbers: 2.7.1

The same reaction in each source database:
- SABIO-RK 11241: ATP + Tobramycin = ADP + Tobramycin phosphate
